MAP3K8 (mitogen-activated protein kinase kinase kinase 8)
Homo sapiens, iPTMnet

Substrates (phosphorylation sites) (6):
- MAP2K1 (mitogen-activated protein kinase kinase 1): S218 (neXtProt); S222 (neXtProt); S218 (SIGNOR); S222 (SIGNOR); S244 (SIGNOR); S248 (SIGNOR); PMID 8631303, 15466476, 8131746
- MAP2K2 (mitogen-activated protein kinase kinase 2): S222 (SIGNOR); S226 (SIGNOR); PMID 15466476
- MAP3K14 (mitogen-activated protein kinase kinase kinase 14): T559 (HPRD); T559 (SIGNOR); PMID 11278268, 9742107
- MAP3K8 (mitogen-activated protein kinase kinase kinase 8): S443 (RLIMS-P); PMID 24912162
- PIN1 (peptidylprolyl cis/trans isomerase, NIMA-interacting 1): S16 (RLIMS-P); PMID 24265246
- PLK1 (polo like kinase 1): T210 (SIGNOR); PMID 12207013
